Organism: Saccharomyces cerevisiae S288C
Assembly: Heterotetramer

Components:
1. VPS15 (Serine/threonine-protein kinase VPS15, UniProt P22219), 1 copy
2. VPS34 (Phosphatidylinositol 3-kinase VPS34, UniProt P22543), 1 copy
3. VPS30 (Vacuolar protein sorting-associated protein 30, UniProt Q02948), 1 copy
4. VPS38 (Vacuolar protein sorting-associated protein 38, UniProt Q05919), 1 copy

EC: 2.7.11.1, 2.7.1.137
PDB structures: 5DFZ, 5KC2
EMDB maps: EMD-8235
Evidence: physical interaction evidence used in manual assertion (ECO:0000353); intact:EBI-820545
References: PMID 18533003

Complex: Phosphatidylinositol 3-kinase complex II
Complex Portal accession: CPX-1677
Also called: VPS34 PI3-kinase complex II; Vps34 Ptdins 3-kinase complex II; Vps34 PtdIns 3 kinase complex II; BECN1:VPS15:VPS34:VPS38; PI3KCII

Catalyzes phosphorylation of phosphatidyl inositol, one of the major phospholipids in the cell, specifically at the d-3 position of the inositol ring, to generate PtdIns(3)P. Directs the synthesis of a specific endosomal pool of PtdIns3P, which is required for recruitment/activation of the retromer complex, thereby ensuring efficient endosome-to-Golgi retrograde transport.

Properties: Y-shaped organization with two long arms and a short hook-like base. The VPS15 and VPS34 subunits intertwine in one arm so that the VPS15 kinase domain interacts with the lipid-binding region of the VPS34 kinase domain in an antiparallel fashion. The serine/threonine kinase VPS15 could influence VPS34 by stabilizing the enzyme, inhibiting basal activity by restricting the activation loop, and also contributing to membrane recruitment. The other arm of the complex consists of a parallel VPS30/VPS38 heterodimer. VPS30 and VPS38 interact along their entire lengths, forming an elongated structure that fits like a bracket around the VPS15/VPS34 heterodimer, along which VPS38 and, to a lesser extent, VPS30 make multiple contacts with VPS15/VPS34.

Gene Ontology: phosphatidylinositol 3-kinase complex, class III, type II (GO:0034272); 1-phosphatidylinositol-3-kinase activity (GO:0016303); phosphatidylinositol phosphorylation (GO:0046854); protein serine/threonine kinase activity (GO:0004674); ATP binding (GO:0005524); late endosome to vacuole transport (GO:0045324); Golgi membrane (GO:0000139); endosome membrane (GO:0010008)